EC 2.1.1.n7: 5-pentadecatrienyl resorcinol O-methyltransferase

Class: Transferases (EC 2.-.-.-) > Transferring one-carbon groups (EC 2.1.-.-) > Methyltransferases (EC 2.1.1.-)
Reaction catalysed:
- (8Z,11Z)-5-(pentadeca-8,11,14-trien-1-yl)resorcinol + S-adenosyl-L-methionine = (8Z,11Z)-5-(pentadeca- 8,11,14-trien-1-yl)resorcinol-3-methyl ether + S-adenosyl-L-homocysteine + H(+)
Rhea reactions: (8Z,11Z)-5-(pentadeca-8,11,14-trien-1-yl)resorcinol + S-adenosyl-L-methionine = (8Z,11Z)-5-(pentadeca- 8,11,14-trien-1-yl)resorcinol-3-methyl ether + S-adenosyl-L-homocysteine + H(+) (RHEA:26325)
Comments:
- In Sorghum, this enzyme is part of the biosynthetic pathway of the phytotoxin sorgoleone.

Swiss-Prot proteins (1 in 1 organisms):
- Sorghum bicolor (Sorghum) (Sorghum vulgare): OMT3 (A8QW53)
